EC 3.4.11.7, glutamyl aminopeptidase (SABIO-RK enzyme)
Other names: aminopeptidase A; aspartate aminopeptidase; angiotensinase A; glutamyl peptidase; Ca2+-activated glutamate aminopeptidase; membrane aminopeptidase II; antigen BP-1/6C3 of mouse B lymphocytes; L-aspartate aminopeptidase; angiotensinase A2
Class: Hydrolases > Acting on peptide bonds (peptide hydrolases) > Aminopeptidases

Reactions measured:
- H2O + Glu-p-nitroanilide <-> Glutamate + 4-Nitroaniline
- H2O + L-Glutamic acid gamma-(7-amido-4-methylcoumarin) <-> L-Glutamate + 7-Amino-4-methylcoumarin
- H2O + L-Aspartic acid beta-(7-amido-4-methylcoumarin) <-> L-Aspartate + 7-Amino-4-methylcoumarin